# probable 3-hydroxyisobutyrate dehydrogenase (PA0743)

Organism: Pseudomonas aeruginosa PAO1
Location: Cytoplasmic
General function: pentose-phosphate shunt, oxidation-reduction process, valine metabolic process
Specific function: phosphogluconate dehydrogenase (decarboxylating) activity, 3-hydroxyisobutyrate dehydrogenase activity, NAD binding, oxidoreductase activity, oxidoreductase activity, acting on the CH-OH group of donors, NAD or NADP as acceptor, coenzyme binding

## Gene Ontology
Function: phosphogluconate dehydrogenase (decarboxylating) activity; 3-hydroxyisobutyrate dehydrogenase activity; NAD binding; oxidoreductase activity; oxidoreductase activity, acting on the CH-OH group of donors, NAD or NADP as acceptor; coenzyme binding
Process: pentose-phosphate shunt; oxidation-reduction process; valine metabolic process